Curated chemical-gene interactions, Comparative Toxicogenomics Database
Organism: Cyprinus carpio

Interactions in context:
- the compound inhibits the reaction [Mianserin results in increased expression of IFNG1R mRNA] (PMID 28263824)
- the compound inhibits the reaction [[Amitriptyline co-treated with Fluoxetine co-treated with Mianserin] results in increased expression of IL10 mRNA] (PMID 28263824)
- the compound inhibits the reaction [Amitriptyline results in increased expression of IL10 mRNA] (PMID 28263824)
- the compound inhibits the reaction [Fluoxetine results in increased expression of IL10 mRNA] (PMID 28263824)
- the compound inhibits the reaction [Mianserin results in increased expression of IL10 mRNA] (PMID 28263824)
- the compound inhibits the reaction [Amitriptyline results in decreased expression of IL11A mRNA] (PMID 28263824)
- the compound inhibits the reaction [Fluoxetine results in decreased expression of IL11A mRNA] (PMID 28263824)
- the compound inhibits the reaction [Mianserin results in decreased expression of IL11A mRNA] (PMID 28263824)
- the compound inhibits the reaction [Amitriptyline results in decreased expression of IL12A mRNA] (PMID 28263824)
- the compound inhibits the reaction [Fluoxetine results in decreased expression of IL12A mRNA] (PMID 28263824)
- the compound inhibits the reaction [[Amitriptyline co-treated with Fluoxetine co-treated with Mianserin] results in decreased expression of IL1B mRNA] (PMID 28263824)
- the compound inhibits the reaction [Amitriptyline results in decreased expression of IL1B mRNA] (PMID 28263824)
- the compound inhibits the reaction [Fluoxetine results in decreased expression of IL1B mRNA] (PMID 28263824)
- the compound inhibits the reaction [[Amitriptyline co-treated with Fluoxetine co-treated with Mianserin] results in decreased expression of M17 mRNA] (PMID 28263824)
- the compound inhibits the reaction [Mianserin results in decreased expression of M17 mRNA] (PMID 28263824)
- the compound inhibits the reaction [[Amitriptyline co-treated with Fluoxetine co-treated with Mianserin] results in decreased expression of TNFA mRNA] (PMID 28263824)
- the compound inhibits the reaction [Fluoxetine results in decreased expression of TNFA mRNA] (PMID 28263824)

Compound: pyrrolidine dithiocarbamic acid (MeSH C020972)
